Organism: Dechloromonas aromatica (strain RCB)

Member: Cobyric acid synthase, gene cobQ (Daro_0144), UniProt Q47JS8
  Function: Catalyzes amidations at positions B, D, E, and G on adenosylcobyrinic A,C-diamide. NH(2) groups are provided by glutamine, and one molecule of ATP is hydrogenolyzed for each amidation.
  Evidence for the pathway: by sequence model

Sub-pathway: cob(II)yrinate a,c-diamide from sirohydrochlorin (anaerobic route)
Step 6 of 10: Cobalt-precorrin-5B C(1)-methyltransferase, gene cbiD (Daro_1690), UniProt Q47FE4, EC 2.1.1.195
  Co-precorrin-5B + S-adenosyl-L-methionine = Co-precorrin-6A + S-adenosyl-L-homocysteine [RHEA:26285]
  Evidence for the pathway: by sequence model

Pathway: adenosylcobalamin biosynthesis (cofactor biosynthesis) in Dechloromonas aromatica (strain RCB).
